One subsystem of Model Exported from COBRA Toolbox (BioModels MODEL2408040004), a genome-scale metabolic model of an unnamed organism: 4 reactions and 3 genes.

- NAD+ + 2-Hydroxybutyrate ⇌ Hydron + NADH + 2-Oxobutanoate in the cytoplasm. PROPAN1 (EC 1.1.1.27), encoded by COBRAProtein37 [MELS_1294].
- Orthophosphate + Propionyl-CoA ⇌ CoA + Propionyl phosphate in the cytoplasm. PROPAN2 (EC 2.3.1.8), encoded by COBRAProtein49 [MELS_0670].
- Adenosine 5'-diphosphate + Propionyl phosphate → Adenosine 5'-triphosphate + Propionate in the cytoplasm. PROPAN3 (EC 2.7.2.1), encoded by COBRAProtein50 [MELS_2048].
- Propionate + Acetyl-CoA ⇌ Acetate + Propionyl-CoA in the cytoplasm. PROPAN4 (EC 2.8.3.1), no gene assigned.

Genes: COBRAProtein37, COBRAProtein49, COBRAProtein50

Subsystem: Propanoate metabolism